PPP1R9A (protein phosphatase 1, regulatory (inhibitor) subunit 9A)
Signalling relations curated in SPIKE. Organism: Homo sapiens.

- Interacts with: RGS2 [PMID 17464283]